dephostatin
Mus musculus, Comparative Toxicogenomics Database, MeSH C084037

Interactions in context:
- dephostatin promotes the reaction [[Hydrogen Peroxide co-treated with Tetradecanoylphorbol Acetate] results in increased activity of RAF1 protein] (PMID 14623285)
